Pathway figure: Model: the epigenetic status of hematopoi-etic genes serves as an integrative platform of gene regulation
Paper: The Notch signaling pathway in hematopoiesis and hematologic malignancies. Ralf Schwanbeck, et al. Haematologica. 2011 Dec;96(12):1735-1737. PMC3232251, F2
Text mining of the figure suggests these Homo sapiens genes: NOTCH2, NOTCH1, NOTCH3, NOTCH4
